EC 2.4.1.121: indole-3-acetate beta-glucosyltransferase (BRENDA)
Reaction: UDP-glucose + (indol-3-yl)acetate = UDP + 1-O-(indol-3-yl)acetyl-beta-D-glucose
Class: Transferases > Glycosyltransferases > Hexosyltransferases
Synonyms: glucosyltransferase, uridine diphosphoglucose-indoleacetate, IAA glucosyltransferase, IAA-glucose synthase, IAGlc synthase, IAGlu synthase, indol-3-ylacetylglucose synthase, indole-3-acetic acid UDP-glucosyltransferase, UDP-glucose:indol-3-ylacetate glucosyl-transferase, UDP-glucose:indol-3-ylacetate glucosyltransferase, UDPG-indol-3-ylacetyl glucosyl transferase, UDPG: indole-3-ylacetyl-beta-D-glucosyltransferase, UDPglucose:indole-3-acetate beta-D-glucosyltransferase
MetaCyc pathways: cinnamate esters biosynthesis; indole-3-acetate inactivation IX; superpathway of indole-3-acetate conjugate biosynthesis

Michalczuk, L.; Bandurski, R.S. Enzymic synthesis of 1-O-indol-3-ylacetyl-beta-D-glucose and indol-3-ylacetyl-myo-inositol (1982), Biochem. J., 207, 273-281.
Organisms: Zea mays
Substrates and products: UDPglucose + indole-3-acetate -> UDP + indole-3-acetyl-beta-1-D-glucose (specific for UDPglucose; product: i.e. 1-O-indol-3-ylacetyl-beta-D-glucose); UDPglucose + naphthalene-1-acetic acid -> UDP + naphthyl-1-acetyl-beta-1-D-glucose (70% of the activity with indole-3-acetate)
KM: 1.08 mM for indole-3-acetate; 2.5 mM for UDPglucose
Source tissue: kernel (immature)
pH optimum: 7.1

Kowalczyk, S.; Bandurski, R.S. Isomerization of 1-O-indol-3-ylacetyl-beta-D-glucose. Enzymatic hydrolysis of 1-O-, 4-O-, and 6-O-indol-3-ylacetyl-beta-D-glucose and the enzymatic synthesis of indole-3-acetyl glycerol by a hormone metabolizing complex (1990), Plant Physiol., 94, 4-12.
Organisms: Zea mays
Natural substrates and products: UDPglucose + indole-3-acetate -> ? (first reaction in a series leading to the ester conjugates of indole-3-acetic acid)
Substrates and products: UDPglucose + indole-3-acetate -> UDP + indole-3-acetyl-beta-1-D-glucose
Source tissue: kernel

Leznicki, A.J.; Bandurski, R.S. Enzymic synthesis of indole-3-acetyl-1-O-beta-D-glucose (1988), Plant Physiol., 88, 1474-1480.
Organisms: Zea mays
Natural substrates and products: UDPglucose + indole-3-acetate -> ? (first enzyme-catalyzed reaction leading from indole-3-acetic acid to the myo-inositol ester of indole-3-acetate)
Substrates and products: UDPglucose + indole-3-acetate -> UDP + indole-3-acetyl-beta-1-D-glucose
Inhibitors (-): phosphate (100 mM phosphate buffer, 50% inhibition)
Specific activity: 0.798 µmol/min/mg
Source tissue: endosperm; kernel
Molecular weight: 46500 Da (gel filtration)
pH optimum: 7.3-7.6
pH range: 6.7-7.6 (pH 7.3-7.6: maximal activity, no activity below pH 6.7)
Stability: loses activity during column chromatographic procedures; retention of 79% of the initial activity after 16 h dialysis; stable to lyophilization
Storage: -20°C, stable for 15 d, 15% loss of activity after 35 d
Purification: partial

Leznicki, A.J.; Bandurski, R.S. Enzymic synthesis of indole-3-acetyl-1-O-beta-D-glucose (1988), Plant Physiol., 88, 1481-1485.
Organisms: Zea mays
Substrates and products: UDPglucose + indole-3-acetate <=> UDP + indole-3-acetyl-beta-1-D-glucose (specific for UDPglucose); UDPglucose + indole-3-acetate <=> UDP + indole-3-acetyl-beta-1-D-glucose (equilibrium away from ester formation and towards formation of indole-3-acetate)
Metals and ions: Ca2+ (stimulates)
Activators (+): Calmodulin (stimulates); thiol compounds (stimulate)
Inhibitors (-): 2,4-dichlorophenoxy acetic acid; abscisic acid (weak); diphosphate; gibberellic acid (weak); indole-3-acetate glucan; indole-3-acetate-myo-inositol; kinetin (weak); naphthylphthalamic acid; phosphatidyl ethanolamine; zeatin
Source tissue: embryo; endosperm (cultured)
Molecular weight: 52000 Da (gel filtration)

Kowalczyk, S.; Bandurski, R.S. Enzymic synthesis of 1-O-(indol-3-ylacetyl)-beta-D-glucose. Purification of the enzyme from Zea mays, and preparation of antibodies to the enzyme (1991), Biochem. J., 279, 509-514.
Organisms: Zea mays
Natural substrates and products: UDPglucose + indole-3-acetate -> ? (first reaction in a series leading to the ester conjugates of indole-3-acetic acid)
Substrates and products: UDPglucose + 2,5-dimethoxycinnamic acid -> UDP + 2,5-dimethoxycinnamoyl-beta-1-D-glucose (4.3% of the activity with indole-3-acetate); UDPglucose + 3,4-dimethoxycinnamic acid -> UDP + 3,4-dimethoxycinnamoyl-beta-1-D-glucose (6.1% of the activity with indole-3-acetate); UDPglucose + 3-hydroxy-4-methoxy cinnamic acid -> UDP + 3-hydroxy-4-methoxycinnamoyl-beta-1-D-glucose (9.4% of the activity with indole-3-acetate); UDPglucose + ferulic acid -> UDP + feruloyl-beta-1-D-glucose (7.8% of the activity with indole-3-acetate); UDPglucose + indole-3-acetate -> UDP + indole-3-acetyl-beta-1-D-glucose; UDPglucose + m-hydroxycinnamic acid -> UDP + m-hydroxycinnamoyl-beta-1-D-glucose (4.3% of the activity with indole-3-acetate); UDPglucose + o-hydroxycinnamic acid -> UDP + o-hydroxycinnamoyl-beta-1-D-glucose (7.6% of the activity with indole-3-acetate); UDPglucose + p-coumaric acid -> UDP + p-coumaroyl-beta-1-D-glucose (10.2% of the activity with indole-3-acetate)
Specific activity: 4.029 µmol/min/mg
Source tissue: kernel
Subunits: monomer (1 * 51000, SDS-PAGE)
Molecular weight: 51000 Da (1 * 51000, SDS-PAGE)
Purification: partial

Kowalczyk, S.; Jakubowska, A.; Bandurski, R.S. 1-Naphtalene acetic acid induces indole-3-ylacetylglucose synthase in Zea mays seedling tissue (2002), Plant Growth Regul., 38, 127-134.
Organisms: Zea mays
Natural substrates and products: UDPglucose + indole-3-acetate -> ? (first enzyme in pathway synthesizing ester conjugates of indoleacetate, constitutive in maize vegetative tissue, can be increased by incubation of tissue with 1-naphthalene acetic acid)
Substrates and products: UDPglucose + naphthalene-1-acetic acid -> UDP + naphthyl-1-acetyl-beta-1-D-glucose; UDPglucose + phenylacetic acid -> UDP + phenylacetyl-beta-1-D-glucose
Source tissue: endosperm (immature); kernel; seedling

Jackson, R.G.; Lim, E.K.; Li, Y.; Kowalczyk, M.; Sandberg, G.; Hoggett, J.; Ashford, D.A.; Bowles, D.J. Identification and biochemical characterization of an Arabidopsis indole-3-acetic acid glucosyltransferase (2001), J. Biol. Chem., 276, 4350-4356.
Organisms: Arabidopsis sp.
Substrates and products: UDP-glucose + cinnamic acid <=> UDP + cinnamoyl-beta-1-D-glucose; UDP-glucose + indole-3-acetate <=> UDP + indole-3-acetyl-beta-1-D-glucose; UDPglucose + indole butyric acid -> UDP + indole butanoyl-beta-1-D-glucose; UDPglucose + indole propionic acid -> UDP + indole propanoyl-beta-1-D-glucose
Metals and ions: Ca2+ (stimulates); Mg2+ (stimulates); Mn2+ (stimulates)
Inhibitors (-): UDP
KM: 0.14 mM for indole propionic acid; 0.15 mM for indole butyric acid; 0.18 mM for Cinnamic acid; 0.24 mM for indole-3-acetate; 0.25 mM for UDPglucose
Purification: recombinant enzyme

Jakubowska, A.; Kowalczyk, S. The auxin conjugate 1-O-indole-3-acetyl-beta-D-glucose is synthesized in immature legume seeds by IAGlc synthase and may be used for modification of some high molecular weight compounds (2004), J. Exp. Bot., 55, 791-801.
Organisms: Brassica napus, Pisum sativum
Substrates and products: UDP-glucose + indole-3-acetate <=> 1-O-indole-3-acetyl-beta-D-glucose + UDP [Pisum sativum, Brassica napus]
Source tissue: seed (immature seed) [Pisum sativum, Brassica napus]
Subunits: x * 43700, SDS-PAGE [Brassica napus]; x * 45700, SDS-PAGE [Pisum sativum]
Molecular weight: 43700 Da (x * 43700, SDS-PAGE) [Brassica napus]; 45700 Da (x * 45700, SDS-PAGE) [Pisum sativum]

Ostrowski, M.; Hetmann, A.; Jakubowska, A. Indole-3-acetic acid UDP-glucosyltransferase from immature seeds of pea is involved in modification of glycoproteins (2015), Phytochemistry, 117, 25-33.
Organisms: Pisum sativum
Natural substrates and products: UDP-glucose + (indol-3-yl)acetate <=> UDP + 1-O-(indol-3-yl)acetyl-beta-D-glucose
Substrates and products: UDP-glucose + (indol-3-yl)acetate <=> UDP + 1-O-(indol-3-yl)acetyl-beta-D-glucose (best substrate); UDP-glucose + (indol-3-yl)propionate <=> UDP + 1-O-(indol-3-yl)propionyl-beta-D-glucose (22% of the activity with (indol-3-yl)acetate); UDP-glucose + 1-naphthalene acetate <=> UDP + 1-naphthalene acetyl-beta-D-glucose (24% of the activity with (indol-3-yl)acetate); UDP-glucose + gibberellin GA3 <=> UDP + ? (1.9% of the activity with (indol-3-yl)acetate)
Metals and ions: Mg2+ (required)
Activators (+): D-gluconic acid lactone (the inhibitor of beta-glucosidase activity, potentiates the enzyme activity at the optimal concentration of 0.3 mM)
Inhibitors (-): 2-naphthalene acetic acid (competitive inhibitor); indole-3-butyric acid (competitive inhibitor); Indole-3-propionic acid (competitive inhibitor)
Ki: 0.038 mM for 2-naphthalene acetic acid (pH 7.6, 30°C); 0.1 mM for indole-3-butyric acid (pH 7.6, 30°C); 0.15 mM for Indole-3-propionic acid (pH 7.6, 30°C)
KM: 0.52 mM for (indol-3-yl)acetate (pH 7.6, 30°C); 1.5 mM for (indol-3-yl)propionate (pH 7.6, 30°C); 2.67 mM for UDP-glucose (pH 7.6, 30°C); 4 mM for 1-naphthalene acetate (pH 7.6, 30°C)
kcat: 0.49 s-1 for UDP-glucose (pH 7.6, 30°C); 0.53 s-1 for 1-naphthalene acetate (pH 7.6, 30°C); 0.72 s-1 for (indol-3-yl)propionate (pH 7.6, 30°C); 2.27 s-1 for (indol-3-yl)acetate (pH 7.6, 30°C)
kcat/KM: 0.13 mM-1 s-1 for 1-naphthalene acetate (pH 7.6, 30°C); 0.16 mM-1 s-1 for UDP-glucose (pH 7.6, 30°C); 0.46 mM-1 s-1 for (indol-3-yl)propionate (pH 7.6, 30°C); 4.36 mM-1 s-1 for (indol-3-yl)acetate (pH 7.6, 30°C)
Specific activity: 0.06 µmol/min/mg (purified enzyme, substrate gibberellin GA3, pH 7.6, 30°C); 0.656 µmol/min/mg (purified enzyme, substrate (indol-3-yl)propionate, pH 7.6, 30°C); 0.715 µmol/min/mg (purified enzyme, substrate 1-naphthalene acetate, pH 7.6, 30°C); 2.976 µmol/min/mg (purified enzyme, substrate (indol-3-yl)acetate, pH 7.6, 30°C)
Function: evolution (the enzyme belongs to the UDP-sugar dependent transferases); metabolism (the enzyme catalyzes the first step in the biosynthesis of indol-3-yl ester conjugates in monocotyledonous plants); physiological function (1-O-(indol-3-yl)acetyl-beta-D-glucose, synthesized by the enzyme, is the substrate for (indol-3-yl)acetate labeling of glycoproteins from pea seeds indicating a possible role of this enzyme in the covalent modification of a class of proteins by a plant hormone. Auxin is a key plant hormone that regulates many physiological processes in plants including organ morphogenesis (i.e. apical dominance, root development) and environmental responses (biotic and abiotic stress). The major auxin is indole-3-acetic acid (IAA), but other indole-derived carboxylic acids, i.e. indole-3-butyric acid, indole-3-propionic acid, 4-chloro-indole-3-acetic acid, and indole-3-pyruvic acid have also auxin activity. Auxin action is highly dependent on its concentration, which must be precisely controlled)
Source tissue: seed (immature)
pH optimum: 7.6
Temperature optimum: 30 °C (assay at)
Purification: native enzyme from immature seeds by PEG fractionation, anion exchange chromatography, and preparative PAGE
Names used: IAA glucosyltransferase; IAGlc synthase; indole-3-acetic acid UDP-glucosyltransferase; UDPG: indole-3-ylacetyl-beta-D-glucosyltransferase

He, Y.; Zhao, J.; Yang, B.; Sun, S.; Peng, L.; Wang, Z. Indole-3-acetate beta-glucosyltransferase OsIAGLU regulates seed vigour through mediating crosstalk between auxin and abscisic acid in rice (2020), Plant Biotechnol. J., 18, 1933-1945 .
Organisms: Oryza sativa Japonica Group
Protein: Q10RB7
Natural substrates and products: UDP-glucose + (indol-3-yl)acetate -> UDP + 1-O-(indol-3-yl)acetyl-beta-D-glucose
Function: malfunction (disruption of OsIAGLU results in low seed vigour in rice, ABA-sensitive phenotypes during seed germination, overview); physiological function (the enzyme plays a role on seed vigour in seeds. Transcriptome analysis reveals that the indole-3-acetic acid (IAA)- and abscisic acid (ABA)-related genes are involved in the OsIAGLU regulation of seed vigour in rice. The regulation of seed vigour by OsIAGLU accurs through modulating IAA and ABA levels to alert OsABIs expression in germinating seeds in rice. Based on analysis of single-nucleotide polymorphism data of rice accessions, two haplotypes of OsIAGLU that positively correlate with seed vigour are identified in Oryza sativa subsp. indica accessions. OsIAGLU regulates seed vigour involved in OsABIs expression)
Expression: up-regulated (quantitative RT-PCR enzyme expression analysis shows that the expressions of OsIAGLU is significantly induced by indole-3-acetic acid (IAA) and abscisic acid (ABA). Induce transcription levels of OsIAGLU in response to GA3, ABA, and IAA treatments in germinating seeds conducted using quantitative RT-PCR approach)
Source tissue: expression pattern of OsIAGLU in various developmental and germination stages in rice using quantitative RT-PCR approach; seed (quantitative RT-PCR enzyme expression analysis shows that the expression of OsIAGLU is relatively higher in the late developing and the early germinating seeds)
Variants: higher levels of free indole-3-acetic acid (IAA) and abscisic acid (ABA) are identified in germinating seeds of osiaglu mutants compared to wild-type plants. When treated with exogenous IAA and ABA, the osiaglu mutants and wild-type plants show sensitivity to ABA while not IAA, but the exogenous IAA amplified ABA-induced reduction of seed vigour in rice. The continuously higher expressions of ABA-INSENSITIVE 3 (OsABI3) and OsABI5 occur in germinating seeds of osiaglu mutants compared to wild-type plants. ABSCISIC ACID-INSENSITIVE 3 (ABI3) is a major downstream component of ABA signalling, and it has been reported as a major regulator of seed dormancy and ABA inhibition of seed germination
Cloning: gene OsIAGLU, quantitative RT-PCR enzyme expression analysis
Names used: indole-3-acetate beta-glucosyltransferase; OsIAGLU

Yu, X.L.; Wang, H.Y.; Leung, D.W.M.; He, Z.D.; Zhang, J.J.; Peng, X.X.; Liu, E.E. Overexpression of OsIAAGLU reveals a role for IAA-glucose conjugation in modulating rice plant architecture (2019), Plant Cell Rep., 38, 731-739 .
Organisms: Oryza sativa Japonica Group
Protein: A0A0P0W2E0
Natural substrates and products: UDP-glucose + (indol-3-yl)acetate -> UDP + 1-O-(indol-3-yl)acetyl-beta-D-glucose
Function: malfunction (Overexpression of OsIAAGLU results in altered plant architecture. The number of tillers and leaf angle is significantly increased with a concomitant decrease in plant height and panicle length in the transgenic rice lines overexpressing OsIAAGLU compared to the wild-type plants. Phenotypes of iaaglu mutants show no obvious differences with wild-type plants. Overexpression of OsIAAGLU results in reduced sensitivity to indole-3-acetic acid (IAA) and 1-naphthalene acetic acid (NAA) and altered gravitropic response of the roots in the transgenic plants. Free IAA contents in the leaves, root tips, and lamina joint of OsIAAGLU-overexpressing transgenic lines are lower than those of wild-type plants. The transgenic plants are shorter than the wild-type plants and exhibit exaggerated leaf angles at the 5-leaf stage compared to the wild-type plants); physiological function (indole-3-acetic acid glucosyltransferase (OsIAAGLU) catalyzes the reaction of free indole-3-acetic acid (IAA) with glucose to generate IAA-glucose. OsIAAGLU plays a regulatory role in IAA homeostasis and rice architecture)
Expression: up-regulated (expression of OsIAAGLU can be induced by indole-3-acetic acid (IAA) and 1-naphthalene acetic acid (NAA). Quantitative RT-PCR analysis show that within 2-6 h of exogenous auxin (0.01 mM IAA or 0.001 mM NAA) treatment, the expression of OsIAAGLU is upregulated in the leaves of 14-day-old rice seedlings. The response to NAA is earlier and many times greater than IAA. The transgenic plants are shorter than the wild-type plants and exhibit exaggerated leaf angles at the 5-leaf stage compared to the wild-type plants)
Localisation: cytosol (transient expression of OsIAAGLU-GFP or GFP-OsIAAGLU in rice protoplasts is limited to the cytoplasm)
Source tissue: leaf; seedling
Variants: overexpression of OsIAAGLU reveals a role for indole-3-acetic acid (IAA)-glucose conjugation in modulating rice plant architecture. Construction of iaaglu mutants using the CRISPR/Cas9 system. Construction of hybrids Dongjin as well as IAAGLUOE3 containing pDR5:GUS obtained by crossing pDR5:GUS plants as the male parent with wild-type, OsIAAGLU overexpression plants (IAAGLUOE3) as the female parent, respectively. OsIAAGLU-overexpressing plants are insensitive to exogenous IAA/NAA (1-naphthalene acetic acid) and exhibit reduced root gravitropism. Transgenic plant phenotypes, overview
pH optimum: 6.5-7 (assay at)
Temperature optimum: 30 °C (assay at)
Cloning: gene OsIAAGLU, sequence comparisons, quantitative real-time PCR enzyme expression analysis, recombinant expression of GFP-tagged wild-type and mutant enzymes in Oryza sativa plants using the Agrobacterium tumefaciens strain EHA105 transfection method
Names used: indole-3-acetic acid glucosyltransferase; Os03g0693600 (locus name); OsIAAGLU